(R)-pantothenate biosynthesis in Bacteroides thetaiotaomicron (strain ATCC 29148 / DSM 2079 / JCM 5827 / CCUG 10774 / NCTC 10582 / VPI-5482 / E50)

Class: Cofactor biosynthesis

Sub-pathway: (R)-pantoate from 3-methyl-2-oxobutanoate
Step 1 of 2: 3-methyl-2-oxobutanoate hydroxymethyltransferase, gene panB (BT_0698), UniProt Q8A9W7, EC 2.1.2.11
  (6R)-5,10-methylene-5,6,7,8-tetrahydrofolate + 3-methyl-2-oxobutanoate + H2O = 2-dehydropantoate + (6S)-5,6,7,8-tetrahydrofolate [RHEA:11824]
  Cofactors: Mg(2+)
  Location: Cytoplasm
  Function: Catalyzes the reversible reaction in which hydroxymethyl group from 5,10-methylenetetrahydrofolate is transferred onto alpha-ketoisovalerate to form ketopantoate.
  Evidence for the pathway: by sequence model

Sub-pathway: beta-alanine from L-aspartate
Step 1 of 1: Aspartate 1-decarboxylase, gene panD (BT_4309), UniProt Q89ZR7, EC 4.1.1.11
  L-aspartate + H(+) = beta-alanine + CO2 [RHEA:19497]
  Cofactors: pyruvate
  Location: Cytoplasm
  Evidence for the pathway: by sequence model

Sub-pathway: (R)-pantothenate from (R)-pantoate and beta-alanine
Step 1 of 1: Pantothenate synthetase, gene panC (BT_4308), UniProt Q89ZR8, EC 6.3.2.1
  (R)-pantoate + beta-alanine + ATP = (R)-pantothenate + AMP + diphosphate + H(+) [RHEA:10912]
  Location: Cytoplasm
  Function: Catalyzes the condensation of pantoate with beta-alanine in an ATP-dependent reaction via a pantoyl-adenylate intermediate.
  Evidence for the pathway: by sequence model
